Reaction: D-Glutamate + Peptide <=> D-Glutamyl-peptide
KEGG reaction R01578

[Equation]
D-Glutamate + Peptide <=> D-Glutamyl-peptide

[Compounds]
* Peptide (C00012, C2H4NO2R(C2H2NOR)n)
* D-Glutamate (C00217, C5H9NO4)
* D-Glutamyl-peptide (C02671, C5H9N2O3R)

[Comment]
* incomplete reaction
